Increased, Chloride conductance leads to Increased, Neuronal synaptic inhibition
Key event relationship 1052, AOP-Wiki
Upstream event: Increased, Chloride conductance
Downstream event: Increased, Neuronal synaptic inhibition

Part of:
- Ionotropic gamma-aminobutyric acid receptor activation mediated neurotransmission inhibition leading to mortality (AOP 160)
- Glutamate-gated chloride channel activation leading to neurotransmission inhibition associated mortality (AOP 161)